Cardiolipin (Ecoli) (cpd15650) in ModelSEED biochemistry

formula C13H16O17P2R4, charge -2, mass 510.0

BiGG clpn_EC

Formed in:
- 2 Phospatidylglycerol (Ecoli) <=> Glycerol + Cardiolipin (Ecoli) (rxn10096)
- 0.04 Phospatidylglycerol (Ecoli) <=> Glycerol + 0.02 Cardiolipin (Ecoli) (rxn13929)